alizarin yellow GG
Homo sapiens, Comparative Toxicogenomics Database, MeSH C554668

Effects on cell and tissue processes:
- alizarin yellow GG results in increased negative regulation of cell population proliferation, in Brain, Cell Line, Tumor (PMID 36874201)
